Organism: Homo sapiens
General function: Involved in folic acid binding
Domains: Folate_carrier (PF01770)

Associated metabolites:
Thiamine

Gene Ontology:
Component: cell part; membrane
Function: transmembrane transporter activity; reduced folate carrier activity; active transmembrane transporter activity; secondary active transmembrane transporter activity; binding; folic acid binding; transporter activity; amino acid binding; carboxylic acid binding
Process: transport; establishment of localization

References:
PMID 14994241

Protein: Thiamine transporter THTR-1 (gene SLC19A2, UniProt Q7Z7J1, HMDBP10779, locus 1q23.3)